MIR876 (Homo sapiens): relations recorded in Comparative Toxicogenomics Database

MIR876 is affected by 17beta-estradiol [PMID 22950660]; progesterone [PMID 22950660].